Paramethadione Predicted Metabolism Pathway new (PW176113)

Organism: Homo sapiens
Category: Metabolic

Description:
Metabolites of Paramethadione are predicted with biotransformer.

Proteins:
Cytochrome P450 3A4 (CYP3A4, P08684)

Compounds and other labels in the diagram:
Liver; Paramethadione

References:
PMID 35536252